One subsystem of Casini2022 - Methanothermobacter marburgensis Marburg (BioModels MODEL2211290003), a genome-scale metabolic model of Methanothermobacter marburgensis str. Marburg: 9 reactions and 8 genes.

1. FucA: L-fuculose 1-phosphate aldolase, EC 4.1.2.17
   L-Fuculose 1-phosphate <=> Glycerone phosphate, Dihydroxyacetone phosphate + (S)-Lactaldehyde  (cytosol)
   Genes: ISG34_08850

2. GRE2: L-Lactaldehyde:NADP+ 1-oxidoreductase, EC 1.1.1.283
   Intracellular proton, H+_c + Methylglyoxal, Pyruvaldehyde, 2-Oxopropanal + NADPH <=> (S)-Lactaldehyde + NADP+, coenzyme II  (cytosol)
   Genes: ISG34_01635

3. CofA: Lactaldehyde dehydrogenase, EC 1.2.1.22
   (S)-Lactaldehyde + NAD+ + H2O <=> (S)-Lactate + NADH + 2 Intracellular proton, H+_c  (cytosol)
   Genes: ISG34_06735

4. CofGH: F0 synthase, 7,8-didemethyl-8-hydroxy-5-deazariboflavin synthase, EC 2.5.1.147
   L-Tyrosine + 5-Amino-6-(1-D-ribitylamino)uracil, 4-(1-D-Ribitylamino)-5-aminouracil, ARP + 2 S-Adenosyl-L-methionine, SAM <=> 7,8-Didemethyl-8-hydroxy-5-deazariboflavin, Fo + 2 L-Methionine + 2 5'-Deoxyadenosine, 5'-da + 2-iminoacetate, Dehydroglycine + Ammonia + 2 Intracellular proton, H+_c  (cytosol)
   Genes: ISG34_07775 and ISG34_05980

5. CofD: LPPG:FO 2-phospho-l-lactate transferase, EC 2.7.8.28
   7,8-Didemethyl-8-hydroxy-5-deazariboflavin, Fo + (2S)-Lactyl-2-diphospho-5'-guanosine <=> Oxidized Coenzyme F420-0 + Guanosine 5'-monophosphate + Intracellular proton, H+_c  (cytosol)
   Genes: ISG34_06920

6. CofE: F420 0: gamma glutamyl ligase, EC 6.3.2.31
   Oxidized Coenzyme F420-0 + Guanosine 5'-triphosphate + L-Glutamate => Coenzyme F420-1 + Guanosine 5'-diphosphate + Phosphate + Intracellular proton, H+_c  (cytosol)
   Genes: ISG34_06925

7. CofE: F420 0: gamma glutamyl ligase, EC 6.3.2.34
   Coenzyme F420-1 + Guanosine 5'-triphosphate + L-Glutamate => oxidized coenzyme F420 (8-hydroxy-5-deazaflavin) + Guanosine 5'-diphosphate + Phosphate + Intracellular proton, H+_c  (cytosol)
   Genes: ISG34_06925

8. CofB: l-Lactate kinase
   Guanosine 5'-triphosphate + (S)-Lactate => Guanosine 5'-diphosphate + Intracellular proton, H+_c + (2S)-2-Phospholactate  (cytosol)

9. CofC: 2-phospho-l-lactate guanylyltransferase, EC 2.7.7.68
   (2S)-2-Phospholactate + Guanosine 5'-triphosphate => (2S)-Lactyl-2-diphospho-5'-guanosine + Diphosphate  (cytosol)
   Genes: ISG34_04910

Genes: ISG34_08850, ISG34_01635, ISG34_06735, ISG34_04910, ISG34_07775, ISG34_05980, ISG34_06920, ISG34_06925

Subsystem: Methanogenesis: Coenzyme F420